Retina homeostasis enabled by pikfyve Drer
GO-CAM causal activity model. Organism: Danio rerio.
Gene products: pikfyve

Activities:
1. activity of pikfyve [PMID 41643834]
   is causally upstream of or within retina homeostasis [PMID 41643834]

2. activity of pikfyve [PMID 41643834]
   is causally upstream of or within retinal pigment epithelium development [PMID 41643834]